A drug

Properties
  Formula: C19H21N5O2. 2HCl. H2O
  Exact mass: 441.1334
  Mol weight: 442.34

Efficacy
  Antisecretory (gastric acid), Anti-ulcerative, Muscarinic acetylcholine receptor antagonist

Pathways of the targets
  Calcium signaling pathway (hsa04020)
  Neuroactive ligand-receptor interaction (hsa04080)
  Cholinergic synapse (hsa04725)
  Gastric acid secretion (hsa04971)
  Pancreatic secretion (hsa04972)

Interactions
  Drug interaction

Class
  Neuropsychiatric agent
  DG01491  Muscarinic cholinergic receptor antagonist
  Gastrointestinal agent
  DG01975  Agents for peptic ulcer

The drug described above: Pirenzepine hydrochloride hydrate (JP19)
KEGG drug D05276
Also called: Gastrozepin (TN)

Classification
  Anatomical Therapeutic Chemical (ATC) classification > A ALIMENTARY TRACT AND METABOLISM > A02 DRUGS FOR ACID RELATED DISORDERS > A02B DRUGS FOR PEPTIC ULCER AND GASTRO-OESOPHAGEAL REFLUX DISEASE (GORD) > A02BX Other drugs for peptic ulcer and gastro-oesophageal reflux disease (GORD) > A02BX03 Pirenzepine
  Therapeutic category of drugs in Japan > 2  Agents affecting individual organs > 23  Digestive organ agents > 232  Peptic ulcer agents > 2329  Others
  Risk category of Japanese OTC drugs > Second-class OTC drugs > Inorganic and organic chemicals > Pirenzepine
  Drug groups > Neuropsychiatric agent > DG01491  Muscarinic cholinergic receptor antagonist > DG00026  Pirenzepine
  Drug groups > Gastrointestinal agent > DG01975  Agents for peptic ulcer > DG00026  Pirenzepine
  Target-based classification of drugs > G Protein-coupled receptors > Rhodopsin family > Acetylcholine (muscarinic) > CHRM
  Drugs listed in the Japanese Pharmacopoeia > Chemicals
  Rx-to-OTC switch list in Japan [br08314.html]

Comment
  Tricyclic compound
  Therapeutic category: 2329
  ATC code: A02BX03
  Chemical structure group: DG00026
  Product (DG00026): D05276<JP>

Cross-references
  PubChem: 17398264
  LigandBox: D05276
